EC 3.2.1.204: 1,3-alpha-isomaltosidase

Class: Hydrolases (EC 3.-.-.-) > Glycosylases (EC 3.2.-.-) > Glycosidases, i.e. enzymes hydrolyzing O- and S-glycosyl compounds (EC 3.2.1.-)
Reaction catalysed:
- cyclobis-(1->3)-alpha-D-isomaltosyl + 2 H2O = 2 isomaltose
Rhea reactions: cyclobis-(1->3)-alpha-D-isomaltosyl + 2 H2O = 2 isomaltose (RHEA:24844)
Comments:
- The enzyme, characterized from the bacteria Bacillus sp.
- NRRL B-21195 and Kribbella flavida, participates in the degradation of starch.
- The cyclic tetrasaccharide cyclobis-(1->6)-alpha-nigerosyl is formed from starch extracellularly and imported into the cell, where it is degraded to glucose.

Swiss-Prot proteins (1 in 1 organisms):
- Kribbella flavida (strain DSM 17836 / JCM 10339 / NBRC 14399): Kfla_1895 (D2PPM7)
